Reaction: H2O + alpha-N-Acetyl-Leu-Leu-Arg-4-nitroanilide <-> 4-Nitroaniline + alpha-N-Acetyl-Leu-Leu-Arg (SABIO-RK)

Bos taurus: Serine endopeptidases (EC 3.4.21), BDMD1 (P80219). Source: Duodenase, a new serine protease of unusual specificity from bovine duodenal mucosa. Purification and properties (PMID 7867648).
  - H2O + alpha-N-Acetyl-Leu-Leu-Arg-4-nitroanilide => 4-Nitroaniline + alpha-N-Acetyl-Leu-Leu-Arg; tissue duodenum mucosa; rate law Michaelis-Menten; pH 8, 37 °C; kcat 0.01 s^-1, kcat/Km(alpha-N-Acetyl-Leu-Leu-Arg-4-nitroanilide) 0.96 M^-1 s^-1, Km(alpha-N-Acetyl-Leu-Leu-Arg-4-nitroanilide) 0.0104 M, concentration(unknown compound) 7e-08 to 3e-07 M